C1y-C1y:N1a+*-*+O2b:C1y+O2x-C1y+O2x
KEGG reaction class RC02724 (atom-type changes at the reaction centre, the different atoms and the matched atoms)

Substrate-product pairs:
  5-Phospho-alpha-D-ribose 1-diphosphate / 5-Phosphoribosylamine

Reactions:
  5-Phosphoribosylamine + Diphosphate + L-Glutamate <=> L-Glutamine + 5-Phospho-alpha-D-ribose 1-diphosphate + H2O (R01072)

Pathways:
  Purine metabolism (rn00230)
  Metabolic pathways (rn01100)
  Biosynthesis of secondary metabolites (rn01110)

Orthologs:
  amidophosphoribosyltransferase [EC:2.4.2.14] (K00764)
